Summary of the effects of leptin in the hypothalamus of control (A) and ob/ob mice (B), as revealed by Manganese-Enhanced Magnetic Resonance Imaging (MEMRI) and 13C High-Resolution-Magic Angle Spinning (HR-MAS)
Neuroglial metabolic compartmentation underlying leptin deficiency in the obese ob/ob mice as detected by magnetic resonance imaging and spectroscopy methods. Teresa C Delgado, et al. J Cereb Blood Flow Metab. 2011 Dec;31(12):2257-2266. PMC3323190, F7

Summary of the effects of leptin in the hypothalamus of control (A) and ob/ob mice (B), as revealed by Manganese-Enhanced Magnetic Resonance Imaging (MEMRI) and 13C High-Resolution-Magic Angle Spinning (HR-MAS). In the Arcuate nucleus of control animals, leptin (gray triangles, red arrow up) binds to the leptin receptors (inverted Y) inhibiting (negative red circles) the orexigenic Agouti-related peptide/Neuropeptide Y (AgRP/NPY) neurons and stimulating (positive red circles) the anorexigenic pro-opiomelanocortin/cocaine- and amphetamine-regulated transcript (POMC/CART) neurons. In the genetically obese, leptin-null ob/ob mice (red arrow down), the physiological inhibition of the AgRP/NPY neurons in the Arcuate and downstream Paraventricular (PVN) connections is almost fully released (positive red circles), resulting in augmented neuronal oxidative capacity (darker TCAn), enhanced glutamatergic neurotransmission and neuroglial glutamate/glutamine cycling (darker transcellular arrows) without appreciable effects in the astrocytic oxidative capacity (TCAg). Together, these changes lead to relative increases in MEMRI signal intensities in the Arcuate (MEMRI red circles +) and 13C labelling from [1-13C]glucose in glutamate/glutamine in AgRP/NPY neurons and downstream paraventicular (PVN) connections and melanocortin (MC) pathway, resulting in an uncompensated orexigenic response and obesity. A, Astrocyte; ARC, Arcuate; GLU, glutamate; MC4, MC3, melanocortin receptors; N, neuron; TCA, tricarboxylic acid cycle; PVN, Paraventricular.

Automatic matches of the figure's words to Mus musculus gene names (unchecked): Npy, Agrp, Arc
